YHC3 (SGD:S000003595)
GO-CAM causal activity model. Organism: Saccharomyces cerevisiae S288C.

Annotated activities:
- YHC3 acts in regulation of intracellular pH [PMID 10319861]
- YHC3 acts in lysine transport [PMID 14660799]
- YHC3 acts in L-arginine transmembrane transport [PMID 14660799]
- YHC3 has no recorded molecular function [GO_REF:0000015]
Other statements:
- YHC3 (located in fungal-type vacuole) [PMID 10319861]